OR56A4 (olfactory receptor, family 56, subfamily A, member 4)
Signalling relations curated in SPIKE. Organism: Homo sapiens.

- Member of: Olfactory receptors-F56 (family)